Automatic matches of the figure's words to Homo sapiens gene names (unchecked): SQSTM1, ME1, ME2, EPHX1, PRDX1, GSK3B, STIP1, GCLC, GCLM, CAT, FTH1, USP14, CCT7, CLPP, CBR1, TXN, VCP, PPIB, ERP29, GSR
Automatic matches of the figure's words to Mus musculus gene names (unchecked): ras, Sqstm1, Me1, Me2, Ephx1, Prdx1, Gsk3b, Stip1, Gclc, Gclm, Cat, Fth1, Usp14, Cct7, Clpp, Cbr1, Vcp, Ppib, Erp29, Gsr

Caption: NFE2L2-Regulated Antioxidant Response in Activated Microglia. Canonical pathway for NFE2L2-regulated (shown as NRF2) antioxidant response from Ingenuity Pathway Analysis. Design and statistical analysis is the same as in .
Paper: Novel Molecular Insights into Classical and Alternative Activation States of Microglia as Revealed by Stable Isotope Labeling by Amino Acids in Cell Culture (SILAC)-based Proteomics. Harris Bell-Temin, et al. Mol Cell Proteomics. 2015 Dec;14(12):3173-3184. PMC4762627, F4
Pathway figure: NFE2L2-Regulated Antioxidant Response in Activated Microglia
